5-HYDROXYU34-TRNA (cpd36990) in ModelSEED biochemistry

formula C9H10N2O13P2R2, charge -2; SMILES *OP(=O)([O-])OC[C@H]1O[C@@H](n2cc(O)c(=O)[nH]c2=O)[C@H](O)[C@@H]1OP(=O)([O-])O*

Synonyms: a 5-hydroxyuridine34 in tRNA

MetaCyc 5-HYDROXYU34-TRNA

Formed in:
- O2 + 2 tRNA-uridine34 <=> 2 5-HYDROXYU34-TRNA (rxn60702)
Consumed in:
- Cx-SAM + 5-HYDROXYU34-TRNA <=> S-Adenosyl-homocysteine + H+ + 5-oxyacetylU34-tRNA (rxn41097)
- S-Adenosyl-L-methionine + 5-HYDROXYU34-TRNA <=> S-Adenosyl-homocysteine + H+ + a 5-methoxyuridine34 in tRNA (rxn59575)